WRAP53 (WD repeat containing, antisense to TP53)
Signalling relations curated in SPIKE. Organism: Homo sapiens.

- Member of: Telomerase (complex)
- Upstream: ATM regulates (effect not stated) WRAP53 by phosphorylation [Matsuoka 2007, PMID 17525332]
- Downstream: WRAP53 activates (+) TP53 by mrna stability [Hollstein 2010, PMID 19918835] [Farnebo 2009, PMID 19571673] [Mahmoudi 2009, PMID 19250907]